Possible Homo sapiens genes, matched automatically to the figure's text: ERF, ETF1, COX8A, CPOX, COX5A, COX5B, COX6C, COX7C, COX4I1, COX4I2, COX6A1, COX6A2, COX6B1, COX6B2, COX7A1, COX7A2, COX7B, COX7B2, COX8C, ATM, PCOS1

Caption: Oxygen-dependent regulation of ERF-VII stability via the Cys/Arg N-degron pathway. MetAP, methionine aminopeptidase; PCO, plant cysteine oxidase; ATE, arginyl transferase; PRT6, proteolysis6; ERF-VII, group VII ethylene response factor; HRPE, hypoxia response promoter element; single letter code used to denote amino acids
Paper: Evidence of an activity-enhancing conformational shift in Arabidopsis thaliana plant cysteine oxidase 4 induced by binding of substrate or substrate-mimics. Rebecca Latter, et al. J Biol Chem. 2025 Nov;301(11). PMC12630348, F1
Pathway figure: Oxygen-dependent regulation of ERF-VII stability via the Cys/Arg N-degron pathway
